calcium lactate
Rattus norvegicus, Comparative Toxicogenomics Database, MeSH C110051

Effects on cell and tissue processes:
- calcium lactate affects regulation of blood pressure, in Cardiovascular System (PMID 3737745)
